Reaction: S-adenosyl-L-homocysteine (MNXM1102167) + H(+) (MNXM1) + Peptide diphthine (MNXM735381) = S-adenosyl-L-methionine (MNXM1363767) + Peptide 2-[3-carboxy-3-(dimethylammonio)propyl]-L-histidine (MNXM9989)
Mass and charge balanced.
Compounds:
- S-adenosyl-L-homocysteine (MNXM1102167; chebi:57856), C14H20N6O5S, charge 0, SMILES NC1=NC=NC2=C1N=CN2[C@@H]1O[C@H](CSCC[C@H]([NH3+])C(=O)[O-])[C@@H](O)[C@H]1O
- H(+) (MNXM1; mnx:PROTON), H, charge 1, SMILES [H+]
- Peptide diphthine (MNXM735381; keggC:C01573), C14H21N5O4*2, charge 0, SMILES [*]NC(=O)[C@H](CC1=CNC(CC[C@@H](C(=O)[O-])[N+](C)(C)C)=N1)NC([*])=O
- S-adenosyl-L-methionine (MNXM1363767; chebi:59789), C15H23N6O5S, charge 1, SMILES C[S+](CC[C@H]([NH3+])C(=O)[O-])C[C@H]1O[C@@H](N2C=NC3=C2N=CN=C3N)[C@H](O)[C@@H]1O
- Peptide 2-[3-carboxy-3-(dimethylammonio)propyl]-L-histidine (MNXM9989; chebi:80681), C13H19N5O4*2, charge 0, SMILES [*]NC(=O)[C@H](CC1=CNC(CC[C@@H](C(=O)O)N(C)C)=N1)NC([*])=O

The same reaction in each source database:
- KEGG: S-Adenosyl-L-methionine + Peptide 2-[3-carboxy-3-(dimethylammonio)propyl]-L-histidine <=> S-Adenosyl-L-homocysteine + Peptide diphthine

Names: S-adenosyl-L-methionine:2-(3-carboxy-3-aminopropyl)-L-histidine methyltransferase; diphthine synthase
EC numbers: 2.1.1.98 (diphthine synthase)
Source identifiers: KEGG R08469
MetaNetX MNXR150284
